MAPT-STUB1 complex
Homo sapiens, CORUM

TAU/MAPT promotes microtubule (MT) assembly, reduces MT instability and plays a role in maintaining neuronal integrity and axonal transport. CHIP, an ubiquitin ligase that interacts directly with Hsp70/90, also interacts with TAU and induces its ubiquitination (PMID: 14962978).

Synonyms: CHIP-TAU complex
Functions: microtubule associated complex; protein ubiquitination; ubiquitin protein ligase binding; tau protein binding
Disease: Molecular chaperones, ubiquitin ligases and proteasome impairment have been implicated in several neurodegenerative diseases, including Alzheimer’s and Parkinson’s disease, which are characterized by accumulation of abnormal protein aggregates e.g. Tau. CHIP also increases tau aggregation (PMID: 14962978).
Drugs: Flortaucipir F 18 is the only approved PET tracer compound for the visualisation of tau aggregation (PMID: 37330290). It binds to paired helical filaments of tau in aging and Alzheimer's disease (PMID: 30704514).
Cell line: HEK293 cells
Purification: coimmunoprecipitation; far western blotting; western blot
Reference: PMID 14962978

Subunits (2):
- MAPT (microtubule associated protein tau): Microtubule-associated protein tau
- STUB1 (STIP1 homology and U-box containing protein 1): E3 ubiquitin-protein ligase CHIP
